L-tryptophan degradation via kynurenine pathway in Salmo salar (Atlantic salmon)

Class: Amino-acid degradation

Sub-pathway: L-kynurenine from L-tryptophan
Step 2 of 2: Kynurenine formamidase, gene afmid, UniProt B5XB27, EC 3.5.1.9
  N-formyl-L-kynurenine + H2O = L-kynurenine + formate + H(+) [RHEA:13009]
  Location: Cytoplasm, cytosol. Nucleus
  Function: Catalyzes the hydrolysis of N-formyl-L-kynurenine to L-kynurenine, the second step in the kynurenine pathway of tryptophan degradation. Kynurenine may be further oxidized to nicotinic acid, NAD(H) and NADP(H). Required for elimination of toxic metabolites.
  Evidence for the pathway: by sequence model
